Amikacin
Mus musculus, Comparative Toxicogenomics Database, MeSH D000583

Amikacin results in decreased activity of protein:
- Cat (PMID 18781908)

Interactions in context:
- Cefepime inhibits the reaction [Amikacin results in decreased activity of CAT protein] (PMID 18781908)

Effects on cell and tissue processes:
- Amikacin results in increased positive regulation of apoptotic process, in Hair Cells, Auditory, Outer (PMID 26778349)
- Amikacin results in increased positive regulation of apoptotic process, in Hair Cells, Auditory, Inner (PMID 26778349)
- galangin inhibits the reaction [Amikacin results in increased positive regulation of apoptotic process], in Hair Cells, Auditory, Outer (PMID 26778349)
- galangin inhibits the reaction [Amikacin results in increased positive regulation of apoptotic process], in Hair Cells, Auditory, Inner (PMID 26778349)
- Amikacin results in increased positive regulation of reactive oxygen species biosynthetic process, in Hair Cells, Auditory, Outer, Mitochondria (PMID 26778349)
- Amikacin results in increased positive regulation of reactive oxygen species biosynthetic process, in Hair Cells, Auditory, Inner, Mitochondria (PMID 26778349)
- galangin inhibits the reaction [Amikacin results in increased positive regulation of reactive oxygen species biosynthetic process], in Hair Cells, Auditory, Outer, Mitochondria (PMID 26778349)
- galangin inhibits the reaction [Amikacin results in increased positive regulation of reactive oxygen species biosynthetic process], in Hair Cells, Auditory, Inner, Mitochondria (PMID 26778349)
- Amikacin results in increased response to oxidative stress, in Liver (PMID 18781908)
- Cefepime inhibits the reaction [Amikacin results in increased response to oxidative stress], in Liver (PMID 18781908)
